RHEA:23160: L-rhamnose isomerase

Enzyme classification: EC 5.3.1.14, L-rhamnose isomerase
Equation: L-rhamnopyranose = L-rhamnulose
Left side:
- L-rhamnopyranose: CHEBI:62346; formula C6H12O5, charge 0; SMILES C[C@@H]1OC(O)[C@H](O)[C@H](O)[C@H]1O
Right side:
- L-rhamnulose: CHEBI:17897; formula C6H12O5, charge 0; SMILES C[C@H](O)[C@H](O)[C@@H](O)C(=O)CO
Reaction SMILES (left to right): C[C@@H]1OC(O)[C@H](O)[C@H](O)[C@H]1O>>C[C@H](O)[C@H](O)[C@@H](O)C(=O)CO
Status: approved, chemically balanced.
Gene Ontology function: GO:0008740 L-rhamnose isomerase activity
Cross-references: KEGG R02437; EcoCyc RHAMNISOM-RXN; MetaCyc RHAMNISOM-RXN

Enzymes curated in Swiss-Prot (72 proteins, 72 organisms):
- Escherichia coli (strain K12): rhaA, L-rhamnose isomerase (P32170; experimental; PMID:14243758, PMID:1650346, PMID:8564401)
- Bacillus subtilis (strain 168): rhaA, L-rhamnose isomerase (O05264; by sequence model)
- Bacteroides thetaiotaomicron (strain ATCC 29148 / DSM 2079 / JCM 5827 / CCUG 10774 / NCTC 10582 / VPI-5482 / E50): rhaA, L-rhamnose isomerase (Q8A1A2; by sequence model)
- Citrobacter koseri (strain ATCC BAA-895 / CDC 4225-83 / SGSC4696): rhaA, L-rhamnose isomerase (A8AL30; by sequence model)
- Clostridium beijerinckii (strain ATCC 51743 / NCIMB 8052) (Clostridium acetobutylicum): rhaA, L-rhamnose isomerase (A6LQK4; by sequence model)
- Cronobacter sakazakii (strain ATCC BAA-894) (Enterobacter sakazakii): rhaA, L-rhamnose isomerase (A7ML61; by sequence model)
- Enterobacter sp. (strain 638): rhaA, L-rhamnose isomerase (A4WG93; by sequence model)
- Enterococcus faecalis (strain ATCC 700802 / V583): rhaA, L-rhamnose isomerase (Q838L2; by sequence model)
- Escherichia coli (strain 55989 / EAEC): rhaA, L-rhamnose isomerase (B7L9F3; by sequence model)
- Escherichia coli (strain ATCC 8739 / DSM 1576 / NBRC 3972 / NCIMB 8545 / WDCM 00012 / Crooks): rhaA, L-rhamnose isomerase (B1IVH5; by sequence model)
- Escherichia coli (strain K12 / DH10B): rhaA, L-rhamnose isomerase (B1XB70; by sequence model)
- Escherichia coli (strain K12 / MC4100 / BW2952): rhaA, L-rhamnose isomerase (C5A071; by sequence model)
- Escherichia coli (strain SE11): rhaA, L-rhamnose isomerase (B6I4P5; by sequence model)
- Escherichia coli (strain SMS-3-5 / SECEC): rhaA, L-rhamnose isomerase (B1LMU3; by sequence model)
- Escherichia coli O127:H6 (strain E2348/69 / EPEC): rhaA, L-rhamnose isomerase (B7UNM4; by sequence model)
- Escherichia coli O139:H28 (strain E24377A / ETEC): rhaA, L-rhamnose isomerase (A7ZUB4; by sequence model)
- Escherichia coli O157:H7: rhaA, L-rhamnose isomerase (P58506; by sequence model)
- Escherichia coli O157:H7 (strain EC4115 / EHEC): rhaA, L-rhamnose isomerase (B5YZ40; by sequence model)
- Escherichia coli O17:K52:H18 (strain UMN026 / ExPEC): rhaA, L-rhamnose isomerase (B7NFK1; by sequence model)
- Escherichia coli O1:K1 / APEC: rhaA, L-rhamnose isomerase (A1AI80; by sequence model)
- Escherichia coli O45:K1 (strain S88 / ExPEC): rhaA, L-rhamnose isomerase (B7MI35; by sequence model)
- Escherichia coli O6:H1 (strain CFT073 / ATCC 700928 / UPEC): rhaA, L-rhamnose isomerase (Q8FBE0; by sequence model)
- Escherichia coli O6:K15:H31 (strain 536 / UPEC): rhaA, L-rhamnose isomerase (Q0TAG0; by sequence model)
- Escherichia coli O7:K1 (strain IAI39 / ExPEC): rhaA, L-rhamnose isomerase (B7NUA3; by sequence model)
- Escherichia coli O8 (strain IAI1): rhaA, L-rhamnose isomerase (B7M6V5; by sequence model)
- Escherichia coli O81 (strain ED1a): rhaA, L-rhamnose isomerase (B7MQZ3; by sequence model)
- Escherichia coli O9:H4 (strain HS): rhaA, L-rhamnose isomerase (A8A706; by sequence model)
- Escherichia fergusonii (strain ATCC 35469 / DSM 13698 / CCUG 18766 / IAM 14443 / JCM 21226 / LMG 7866 / NBRC 102419 / NCTC 12128 / CDC 0568-73): rhaA, L-rhamnose isomerase (B7LVE0; by sequence model)
- Halalkalibacterium halodurans (strain ATCC BAA-125 / DSM 18197 / FERM 7344 / JCM 9153 / C-125) (Bacillus halodurans): rhaA, L-rhamnose isomerase (Q9KCL9; by sequence model)
- Klebsiella pneumoniae subsp. pneumoniae (strain ATCC 700721 / MGH 78578): rhaA, L-rhamnose isomerase (A6TGA7; by sequence model)
- Klebsiella variicola (strain 342) (Klebsiella pneumoniae): rhaA, L-rhamnose isomerase (B5XZ52; by sequence model)
- Lactiplantibacillus plantarum (strain ATCC BAA-793 / NCIMB 8826 / WCFS1) (Lactobacillus plantarum): rhaA, L-rhamnose isomerase (Q88S51; by sequence model)
- Listeria innocua serovar 6a (strain ATCC BAA-680 / CLIP 11262): rhaA, L-rhamnose isomerase (Q926R1; by sequence model)
- Listeria monocytogenes serotype 4a (strain HCC23): rhaA, L-rhamnose isomerase (B8DCW2; by sequence model)
- Listeria monocytogenes serotype 4b (strain CLIP80459): rhaA, L-rhamnose isomerase (C1L0I1; by sequence model)
- Listeria monocytogenes serotype 4b (strain F2365): rhaA, L-rhamnose isomerase (Q71VR4; by sequence model)
- Listeria monocytogenes serovar 1/2a (strain ATCC BAA-679 / EGD-e): rhaA, L-rhamnose isomerase (Q8Y3I7; by sequence model)
- Mannheimia succiniciproducens (strain KCTC 0769BP / MBEL55E): rhaA, L-rhamnose isomerase (Q65Q25; by sequence model)
- Oceanobacillus iheyensis (strain DSM 14371 / CIP 107618 / JCM 11309 / KCTC 3954 / HTE831): rhaA, L-rhamnose isomerase (Q8ESX0; by sequence model)
- Pectobacterium atrosepticum (strain SCRI 1043 / ATCC BAA-672) (Erwinia carotovora subsp. atroseptica): rhaA, L-rhamnose isomerase (Q6DA24; by sequence model)
- Pectobacterium carotovorum subsp. carotovorum (strain PC1): rhaA, L-rhamnose isomerase (C6DJR2; by sequence model)
- Rhodopirellula baltica (strain DSM 10527 / NCIMB 13988 / SH1): rhaA, L-rhamnose isomerase (Q7UYE5; by sequence model)
- Salmonella agona (strain SL483): rhaA, L-rhamnose isomerase (B5F0M7; by sequence model)
- Salmonella arizonae (strain ATCC BAA-731 / CDC346-86 / RSK2980): rhaA, L-rhamnose isomerase (A9MI67; by sequence model)
- Salmonella choleraesuis (strain SC-B67): rhaA, L-rhamnose isomerase (Q57HH0; by sequence model)
- Salmonella dublin (strain CT_02021853): rhaA, L-rhamnose isomerase (B5FPP3; by sequence model)
- Salmonella enteritidis PT4 (strain P125109): rhaA, L-rhamnose isomerase (B5QWY2; by sequence model)
- Salmonella gallinarum (strain 287/91 / NCTC 13346): rhaA, L-rhamnose isomerase (B5RFC5; by sequence model)
- Salmonella heidelberg (strain SL476): rhaA, L-rhamnose isomerase (B4TBY1; by sequence model)
- Salmonella newport (strain SL254): rhaA, L-rhamnose isomerase (B4SZZ1; by sequence model)
- Salmonella paratyphi A (strain AKU_12601): rhaA, L-rhamnose isomerase (B5BJG6; by sequence model)
- Salmonella paratyphi A (strain ATCC 9150 / SARB42): rhaA, L-rhamnose isomerase (Q5PKG4; by sequence model)
- Salmonella paratyphi B (strain ATCC BAA-1250 / SPB7): rhaA, L-rhamnose isomerase (A9MZC5; by sequence model)
- Salmonella paratyphi C (strain RKS4594): rhaA, L-rhamnose isomerase (C0Q3L2; by sequence model)
- Salmonella schwarzengrund (strain CVM19633): rhaA, L-rhamnose isomerase (B4TPQ7; by sequence model)
- Salmonella typhi: rhaA, L-rhamnose isomerase (Q8Z2V3; by sequence model)
- Salmonella typhimurium (strain LT2 / SGSC1412 / ATCC 700720): rhaA, L-rhamnose isomerase (P27031; by sequence model)
- Shigella boydii serotype 4 (strain Sb227): rhaA, L-rhamnose isomerase (Q31U86; by sequence model)
- Shigella flexneri: rhaA, L-rhamnose isomerase (Q83IU4; by sequence model)
- Shigella flexneri serotype 5b (strain 8401): rhaA, L-rhamnose isomerase (Q0SZ93; by sequence model)
- Shigella sonnei (strain Ss046): rhaA, L-rhamnose isomerase (Q3YV73; by sequence model)
- Shouchella clausii (strain KSM-K16) (Alkalihalobacillus clausii): rhaAB, Bifunctional enzyme RhaA/RhaB (Q5WL39)
- Tolumonas auensis (strain DSM 9187 / NBRC 110442 / TA 4): rhaA, L-rhamnose isomerase (C4LCV5; by sequence model)
- Yersinia pestis: rhaA, L-rhamnose isomerase (P58507; by sequence model)
- Yersinia pestis (strain Pestoides F): rhaA, L-rhamnose isomerase (A4TRT1; by sequence model)
- Yersinia pestis bv. Antiqua (strain Angola): rhaA, L-rhamnose isomerase (A9QYS2; by sequence model)
- Yersinia pestis bv. Antiqua (strain Antiqua): rhaA, L-rhamnose isomerase (Q1C0V8; by sequence model)
- Yersinia pestis bv. Antiqua (strain Nepal516): rhaA, L-rhamnose isomerase (Q1CEB2; by sequence model)
- Yersinia pseudotuberculosis serotype I (strain IP32953): rhaA, L-rhamnose isomerase (Q66FF4; by sequence model)
- Yersinia pseudotuberculosis serotype IB (strain PB1/+): rhaA, L-rhamnose isomerase (B2K1W1; by sequence model)
- Yersinia pseudotuberculosis serotype O:1b (strain IP 31758): rhaA, L-rhamnose isomerase (A7FN82; by sequence model)
- Yersinia pseudotuberculosis serotype O:3 (strain YPIII): rhaA, L-rhamnose isomerase (B1JNC9; by sequence model)

Literature: PMID:17141803, PMID:20977999, PMID:38430263, PMID:20088877
